Organism: Pseudomonas aeruginosa PAO1
Location: Cytoplasmic
General function: lipopolysaccharide biosynthetic process, O antigen biosynthetic process, lipopolysaccharide biosynthetic process
Specific function: methyltransferase activity

## Gene Ontology
Function: methyltransferase activity
Process: lipopolysaccharide biosynthetic process; O antigen biosynthetic process; lipopolysaccharide biosynthetic process

Protein: methyltransferase putative methyltransferase (PA5457)